3O-4-dimethyl-5-OH-L-tyr-SfmC (cpd36913) in ModelSEED biochemistry

formula C25H40N4O11PR2S, charge 1; SMILES *[NH2+][C@@H](COP(=O)([O-])OCC(C)(C)[C@@H](O)C(=O)NCCC(=O)NCCSC(=O)[C@@H]([NH3+])Cc1cc(C)c(OC)c(O)c1)C(*)=O

Synonyms: 3O,4-dimethyl,5-hydroxy L-tyrosyl-[SfmC L-tyrosyl-carrier-protein]

MetaCyc 3O-4-dimethyl-5-OH-L-tyr-SfmC

Formed in:
- ATP + ACP + 3-hydroxy-5-methyl-O-methyltyrosine <=> PPi + AMP + 3O-4-dimethyl-5-OH-L-tyr-SfmC (rxn43188)
Consumed in:
- 2 NADPH + Acyl-alanylglycinyl-SfmB + 2 3O-4-dimethyl-5-OH-L-tyr-SfmC <=> H2O + 2 NADP + 3 ACP + presaframycin (rxn45101)